Organism: Homo sapiens
Source: UniProt location, location

Members (7):
1. CIB1, FMR1, MORN4, MYO10, MYO3A, OSBPL3, VIL1

Category: Filopodium tip